Candidate Homo sapiens genes, from OCR of the figure and alias matching: VAV2, SOS1, SOS2, ITGA4, ICAM3, RAF1, INPP5D, ITGB1, PECAM1, IKBKG, NRAS, BLNK, IKBKB, CD79A, MPZL1, CD19, PTPN6, CLDN3, ITGAL, RAC2, VAV3, ITGAM, SDC4, CD2, MADCAM1, KRAS, GLG1, PTPRC, NFATC1, CD79B, VCAM1, NCAM1, BCL10, NFKBIA, RELA, SIGLEC1, L1CAM, PIK3R2, SELL, CD86, CD81, RASGRP3, VAV1, DAPP1, ITGA6, MAP2K1, CD72, ITGB7, F11R, GRB2, NFKB1, PPP3CC, HLA-DPA1, LYN, CHUK, HLA-DPB1, SPN, ICAM1, ITGB2, NFATC2, CD28, NFASC, AKT1, PIK3CD, CD40, PIK3R1, CDH1, BTK, CD22, CD58, ITGAV, CNTN1, PIK3CA, RAC1, CR2, AKT2, HLA-DQB1, CD99, HLA-DRA, SYK, PPP3CB, HLA-DMB, HLA-E, MALT1, PIK3CG, CD4, NFKBIB, GSK3B, HLA-DOA, HLA-A, PPP3CA, CHP1, HLA-DOB, PTPRF, CYP27A1, ACAA1, DBI, PLTP, ACSL1, ACSL3, PCK2, ACSL5, APOA1, SCP2, EHHADH, ACSL4, ACOX1, SLC27A1, ACOX3, SCD5, ACSL6, SLC27A2, APOC3, ACADM, CPT2, FABP5, SLC27A4, CPT1A

Caption: Functional networks of proteins involved in the following pathways: (A) B-cell receptor (BCR) signaling pathway (hsa04662), (B) cellular adhesion molecules (CAMs) pathway (hsa04514), (C) PPAR signaling pathway (hsa03320). Proteins identified by liquid chromatography-tandem mass spectrometry (LC-MS/MS) were qualified to certain pathways according to KEGG. Colored tags indicated the abundance increase (red) and decrease (green) in FL compared to normal B-cells. Integration of the PPIN was generated with Cytoscape. PPIN enrichment p-value was < 1.0 × 10−16 for all the networks.
Paper: Large-Scale Proteomic Analysis of Follicular Lymphoma Reveals Extensive Remodeling of Cell Adhesion Pathway and Identifies Hub Proteins Related to the Lymphomagenesis. Kamila Duś-Szachniewicz, et al. Cancers (Basel). 2021 Feb;13(4):630. PMC7915278, F4
Pathway figure: Functional networks of proteins involved in the following pathways: (A) B-cell receptor (BCR) signaling pathway (hsa04662), (B) cellular adhesion molecules (CAMs) pathway (hsa04514), (C) PPAR signaling pathway (hsa03320)
